Relations of Homo sapiens MLLT10 in Comparative Toxicogenomics Database, through Pathway Commons
Pathway Commons computed the links between genes from records about chemicals. Many just mean that two genes share a chemical or a treatment in the cited papers.

MLLT10 has its expression controlled by INS [PMID 28628672]; NOG [PMID 27188386].
MLLT10 is affected by (-)-epigallocatechin 3-gallate [PMID 22079256]; 3-isobutyl-1-methyl-7H-xanthine [PMID 28628672]; Arsenic [PMID 25304211]; Arsenic Trioxide [PMID 20458559]; FR900359 [PMID 37730182]; Lactic Acid [PMID 30851411]; all-trans-retinoic acid [PMID 21934132]; aristolochic acid A [PMID 33212167]; benzo[a]pyrene diol epoxide I [PMID 19150397]; bisphenol A [PMID 25181051, 28628672, 31601247, 36232920]; cadmium atom [PMID 35301059]; dexamethasone [PMID 28628672]; diethylstilbestrol [PMID 36621641]; dorsomorphin [PMID 27188386]; doxorubicin [PMID 29803840]; formaldehyde [PMID 20655997, 23416264]; fulvestrant [PMID 31601247]; hydralazine [PMID 17183730]; indometacin [PMID 28628672]; leflunomide [PMID 19751817, 28988120]; methylarsonous acid [PMID 23487506]; paracetamol [PMID 21420995, 22230336]; phenylmercury acetate [PMID 26272509, 27188386]; potassium chromate [PMID 22079256]; tanespimycin [PMID 31370342].
MLLT10 is affected by testosterone [PMID 33359661]; trichostatin A [PMID 24935251]; uranium atom [PMID 15672453]; valproic acid [PMID 17183730, 23179753, 24935251, 25192806, 25979313, 26272509 and 3 more]; vorinostat [PMID 27188386].